Pathway figure: The signaling pathways involved in GnRH-induced ERK activation (red arrows) and ErbB4 cleavage (blue arrows)
Paper: Involvement of Protein Kinase D1 in Signal Transduction from the Protein Kinase C Pathway to the Tyrosine Kinase Pathway in Response to Gonadotropin-releasing Hormone. Sayomi Higa-Nakamine, et al. J Biol Chem. 2015 Oct 23;290(43):25974-25985. PMC4646251, F12
Automatic matches of the figure's words to Homo sapiens gene names (unchecked): NRG1, HBEGF, ERBB4, EGFR, FYN, SRC, PKD1

Caption: Schematic representation of the signaling pathways involved in GnRH-induced ERK activation (red arrows) and ErbB4 cleavage (blue arrows). Stimulation of the GnRH receptor in GT1–7 cells leads to the activation of ERK through transactivation of ErbB4 and EGFR (, ). When the GnRH receptor is stimulated by high concentrations of GnRH for a long time, ErbB4 is cleaved by TACE (). The experiments with YM-254890 indicated that both ERK activation and ErbB4 cleavage are completely dependent on Gq/11 proteins. The contribution of each molecule to ERK activation (red letters) or ErbB4 cleavage (blue letters) is indicated as the approximate percentage suggested by the experiments with inhibitors or small interfering RNAs (siRNAs). DMSO, dimethyl sulfoxide.
